CRYBB2 (Homo sapiens): relations recorded in Comparative Toxicogenomics Database
This database curates links between chemicals and genes. Its gene-to-gene pairs are inferred by rule, often only because both genes are linked to the same chemical, so the cited papers may not show a direct effect.

CRYBB2 is affected by (-)-epigallocatechin 3-gallate [PMID 22079256]; CGP 52608 [PMID 28238834]; Resveratrol [PMID 23557933]; aflatoxin B1 [PMID 30157460]; all-trans-retinoic acid [PMID 23724009]; benzo[a]pyrene [PMID 27901495]; chromium(6+) [PMID 30690063]; cocaine [PMID 15009677]; paracetamol [PMID 29067470]; potassium chromate [PMID 22079256]; silicon dioxide [PMID 25895662]; thapsigargin [PMID 29453283]; tunicamycin [PMID 29453283]; uranium atom [PMID 15672453].
CRYBB2 is in a complex with RORA.